PD 150606
Oryctolagus cuniculus, Comparative Toxicogenomics Database, MeSH C100442

Interactions in context:
- PD 150606 inhibits the reaction [Antimycin A results in decreased expression of PXN protein] (PMID 12490576)
- PD 150606 inhibits the reaction [Antimycin A results in decreased expression of VCL protein] (PMID 12490576)
